A compound

## Properties
Formula: C14H21N3O6S
Exact mass: 359.1151
Mol weight: 359.40

## Reactions
Isopenicillin N <=> this compound (R04147, EC 5.1.1.17)
Deacetylcephalosporin C + H2O + 2 Succinate + 2 CO2 <=> this compound + 2 2-Oxoglutarate + 2 Oxygen (R05228)
this compound + 2-Oxoglutarate + Oxygen <=> Deacetoxycephalosporin C + Succinate + CO2 + H2O (R05301, EC 1.14.20.1)

## Pathways
Penicillin and cephalosporin biosynthesis (map00311)
Metabolic pathways (map01100)
Biosynthesis of secondary metabolites (map01110)

## Modules
Cephamycin C biosynthesis, aminoadipate + cycteine + valine => cephamycin C (M00673)

The compound described above: Penicillin N
KEGG compound C06564
Also called: Adicillin

## Cross-references
CAS: 525-94-0
PubChem: 8793
ChEBI: 18203
KNApSAcK: C00000780
NIKKAJI: J9.767E
